Organism: Mus musculus
Source: CORUM 5.0

Subunits:
- Hnrnpf
- Hnrnph1
- Ptbp1
- Ptbp2

Complex: DCS complex (Ptbp1, Ptbp2, Hnrph1, Hnrpf)